MNXR168708: reaction in the MetaNetX namespace

Reaction: N-butanoyl-1-hexadecanoyl-2-(9Z,12Z-octadecadienoyl)-sn-glycero-3-phosphoethanolamine + H2O = N-butanoyl ethanolamine + H(+) + 1-hexadecanoyl-2-(9Z,12Z-octadecadienoyl)-sn-glycero-3-phosphate
Mass and charge balanced.
Compounds:
- N-butanoyl-1-hexadecanoyl-2-(9Z,12Z-octadecadienoyl)-sn-glycero-3-phosphoethanolamine (MNXM146802; chebi:85298), C43H79NO9P, charge -1, SMILES CCCCC/C=C\C/C=C\CCCCCCCC(=O)O[C@H](COC(=O)CCCCCCCCCCCCCCC)COP(=O)([O-])OCCNC(=O)CCC
- H2O (WATER; mnx:WATER), H2O, charge 0, SMILES [H]O[H]
- N-butanoyl ethanolamine (MNXM147193; chebi:85304), C6H13NO2, charge 0, SMILES CCCC(=O)NCCO
- H(+) (MNXM1; mnx:PROTON), H, charge 1, SMILES [H+]
- 1-hexadecanoyl-2-(9Z,12Z-octadecadienoyl)-sn-glycero-3-phosphate (MNXM66477; chebi:72860), C37H67O8P, charge -2, SMILES CCCCC/C=C\C/C=C\CCCCCCCC(=O)O[C@H](COC(=O)CCCCCCCCCCCCCCC)COP(=O)([O-])[O-]

The same reaction in each source database:
- Rhea 45620: N-butanoyl-1-hexadecanoyl-2-(9Z,12Z-octadecadienoyl)-sn-glycero-3-phosphoethanolamine + H2O = N-butanoyl ethanolamine + 1-hexadecanoyl-2-(9Z,12Z-octadecadienoyl)-sn-glycero-3-phosphate + H(+)
